CTL cytotoxic activity disruption leads to Increased, tumor growth
Key event relationship 3541, AOP-Wiki
Upstream event: CTL cytotoxic activity disruption
Downstream event: Increased, tumor growth

Part of:
- AhR activation leading to cancer progression via immunosuppression (AOP 578)